MNXR204573: reaction in the MetaNetX namespace

Reaction: (25R)-3alpha,7alpha-dihydroxy-5beta-cholestan-26-oate (MNXM1107209) [side 1] + Na(+) (MNXM27) [side 1] = (25R)-3alpha,7alpha-dihydroxy-5beta-cholestan-26-oate (MNXM1107209) [side 2] + Na(+) (MNXM27) [side 2]
Mass and charge balanced. Transport between compartments.

The same reaction in each source database:
- VMH DHCHOLESTANATEt: Sodium [cytosol] + 3alpha,7alpha-Dihydroxy-5beta-cholestanate [cytosol] => Sodium [extracellular] + 3alpha,7alpha-Dihydroxy-5beta-cholestanate [extracellular]
